# FRAT2
Organism: Homo sapiens
Identifier: O75474
Protein name: GSK-3-binding protein FRAT2

Regulation collected from pathway and interaction resources:
1. GSK3B (Glycogen synthase kinase-3 beta) activates FRAT2 [HPRD, InnateDB, NetPath, PhosphoPoint, SPIKE, Wang; PMID 11738041, 15522877, 15073180]
2. hsa-miR-1246 targets the mRNA of FRAT2 [miRTarBase; PMID 38287447]
3. hsa-miR-3648 targets the mRNA of FRAT2 [miRTarBase; PMID 36153370]
4. Binding partners, no direction known: GSK3A [CA1, Cui2007, Wang; PMID 11707456, 15073180]; USP6NL [Cui2007, Wang]

Intercellular roles and location: intracellular
NetPath pathways: Wnt